# probable major facilitator superfamily (MFS) transporter probable MFS transporter (PA4900)

Organism: Pseudomonas aeruginosa PAO1
Location: Cytoplasmic Membrane
General function: transport, transmembrane transport
Specific function: transporter activity